Organism: Arabidopsis thaliana
EC: 1.2.1.44

## Function
Involved in the latter stages of lignin biosynthesis. Catalyzes one of the last steps of monolignol biosynthesis, the conversion of cinnamoyl-CoAs into their corresponding cinnamaldehydes.

## Reactions catalysed
Cinnamaldehyde + Coenzyme A + NADP => Cinnamoyl-CoA + NADPH + Hydrogen Ion
Cinnamaldehyde + Coenzyme A + NADP <= Cinnamoyl-CoA + NADPH + Hydrogen Ion
Cinnamaldehyde + Coenzyme A + NADP <=> Cinnamoyl-CoA + NADPH + Hydrogen Ion
p-Coumaraldehyde + Coenzyme A + NADP <= Coumaroyl-CoA + NADPH + Hydrogen Ion
Caffeic aldehyde + Coenzyme A + NADP <= Caffeoyl-CoA + NADPH + Hydrogen Ion
Coniferyl aldehyde + Coenzyme A + NADP <= Feruloyl-CoA + NADPH + Hydrogen Ion
5-Hydroxyferuloyl-CoA + NADPH + Hydrogen Ion => 5-Hydroxyconiferaldehyde + Coenzyme A + NADP
Sinapoyl aldehyde + Coenzyme A + NADP <= Sinapoyl-CoA + NADPH + Hydrogen Ion

Enzyme or complex: cinnamoyl-coenzyme A reductase (Cinnamoyl-CoA reductase 1, CCR1, UniProt Q9S9N9)